EPGN
Type: protein
Organism: Homo sapiens
Identifier: Q6UW88
Protein name: Epigen

Targets:
1. EPGN up-regulates EGFR by binding. PMID 20513444
2. EPGN up-regulates ERBB4 by binding. PMID 16469638, PMID 16829981